Pathway figure: (A, B) Schematic view of the Fas/Fas-ligand (FasL) apoptotic signaling pathway
Paper: Role of Keratinocytes in the Development of Vitiligo. Ai-Young Lee. Ann Dermatol. 2012 May;24(2):115-125. PMC3346900, F4
Candidate Homo sapiens genes, from OCR of the figure and alias matching: ENDOG, FAS, BAX, BID, HTRA2

Caption: (A, B) Schematic view of the Fas/Fas-ligand (FasL) apoptotic signaling pathway. Fas can be activated by FasL, which leads to caspase-8 activation and triggers extrinsic apoptosis. Caspase-8 cleaves Bid, generating a truncated form, tBid, and then releasing cytochrome c from mitochondria, which triggers intrinsic apoptosis. TNF-R: tumor necrosis factor receptor.
